Reaction: L-cysteine:sulfur-acceptor sulfurtransferase
KEGG reaction R11528

[Equation]
L-Cysteine + [Protein]-L-cysteine <=> L-Alanine + [Protein]-S-sulfanyl-L-cysteine

[Compounds]
  L-Alanine (C00041, C3H7NO2)
  L-Cysteine (C00097, C3H7NO2S)
  [Protein]-L-cysteine (C02743, C4H6N2O2SR2)
  [Protein]-S-sulfanyl-L-cysteine (C21440, C4H6N2O2S2R2)

[Substrate-product pairs]
  L-Alanine / L-Cysteine (RC01789)
  [Protein]-L-cysteine / [Protein]-S-sulfanyl-L-cysteine (RC02313)

[Enzymes]
  cysteine desulfurase (EC 2.8.1.7)

[Orthologs]
  cysteine desulfurase (iscS, NFS1, K04487): human NFS1; budding yeast NFS1; Arabidopsis NFS1; E. coli iscS
  cysteine desulfurase / selenocysteine lyase (sufS, K11717): Arabidopsis CPNIFS; E. coli sufS

[Cross-references]
  RHEA: 43895
